MNXR151913: reaction in the MetaNetX namespace

Reaction: 2 Phosphatidylglycerol = Cardiolipin + glycerol
Mass and charge balanced.
Compounds:
- Phosphatidylglycerol (MNXM1107660; keggC:C00344), C8H13O10P*2, charge 0, SMILES [*]C(=O)OC[C@H](COP(=O)(O)OC[C@@H](O)CO)OC([*])=O
- Cardiolipin (MNXM731145; keggC:C05980), C13H18O17P2*4, charge 0, SMILES [*]C(=O)OC[C@H](COP(=O)(O)OCC(O)COP(=O)(O)OC[C@@H](COC([*])=O)OC([*])=O)OC([*])=O
- glycerol (MNXM89612; chebi:17754), C3H8O3, charge 0, SMILES OCC(O)CO
EC numbers: 2.7.8.-

The same reaction in each source database:
- KEGG R07390: 2 Phosphatidylglycerol <=> Cardiolipin + Glycerol
